sRNA antisense regulator of IbsD protein
KEGG ortholog K18868
Symbol: sibD

[Functional classification]
  KEGG Orthology (KO) > Brite Hierarchies > Protein families: signaling and cellular processes > Prokaryotic defense system
  KEGG Orthology (KO) > Brite Hierarchies > RNA family > Non-coding RNAs
  Prokaryotic defense system > Toxin-antitoxin system (TA system) > Type I TA system > Ibs-Sib
  Non-coding RNAs > Other RNA > Antisense regulators

[Genes in model organisms]
  Escherichia coli K-12 MG1655: sibD

[References]
  Fozo EM et al. Repression of small toxic protein synthesis by the Sib and OhsC small RNAs. Mol Microbiol 70:1076-93 (2008) doi:10.1111/j.1365-2958.2008.06394.x
